urolithin E (cpd35664) in ModelSEED biochemistry

formula C13H7O6, charge -1, mass 260.203; SMILES O=c1oc2c(O)c(O)ccc2c2c([O-])cc(O)cc12; InChIKey UAOUKWCOBPGDDF-UHFFFAOYSA-M

MetaCyc CPD-20719

Formed in:
- Donor-H2 + urolithin M5 <=> H2O + Acceptor + urolithin E (rxn48544)
Consumed in:
- Donor-H2 + urolithin E <=> H2O + Acceptor + urolithin M7 (rxn42722)